DMSP-amine (cpd22696) in ModelSEED biochemistry

formula C5H15NS, charge 2, mass 120.0; SMILES C[S+](C)CCC[NH3+]; InChIKey XTPSFJKQTTVFCK-UHFFFAOYSA-O

Synonyms: (3-aminopropyl)dimethylsulfanium; dimethylsulfoniopropanoate-amine; dimethylsulfoniopropionate-amine

MetaCyc CPD-10471

Formed in:
- H+ + S-Methyl-L-methionine => CO2 + DMSP-amine (rxn25817)
Consumed in:
- H2O + O2 + DMSP-amine => NH3 + H2O2 + 3-dimethylsulfoniopropionaldehyde (rxn25818)